Candidate Homo sapiens genes, from OCR of the figure and alias matching: TLR3, TRAF6, TLR4, TLR2, TH
Candidate Mus musculus genes, from OCR of the figure and alias matching: Tlr3, Hcm, Traf6, Tlr4, Tlr2, Th

Caption: TLR signaling pathway related to CVB3 infection. TLR4/NF-κB is activated after CVB3 infection; TLR3 recognizes CVB3 dsRNA and activates TRIF and TRAF6 to transmit signals to NF-κB; TLR8 recognizes CVB3 ssRNA and activates NF-κB signaling pathway. TLR2 and TLR8 recognizes HCM and promotes the differentiation of Th cells. Although other TLRs may be related to the pathogenesis of myocarditis, whether other TLRs can be activated and its downstream pathway after CVB3 infection has not been reported.
Paper: Role of Toll-Like Receptors and Th Responses in Viral Myocarditis. Shi-Yue Zheng, et al. Front Immunol. 2022;13:843891. PMC9062100, F4
Pathway figure: Toll-Like Receptors and Th Responses in Viral Myocarditis
